# NR0B2-RARA complex

Organism: Homo sapiens
Source: CORUM
Cell line: in vitro
Purification: two hybrid; gst pull down
Reference: PMID 8650544

9-cis-retinoic acid is not necessary for the binding of RARA and NR0B2 but has a stimulatory effect.

Subunits (2):
- NR0B2 (nuclear receptor subfamily 0 group B member 2): Nuclear receptor subfamily 0 group B member 2
- RARA (retinoic acid receptor alpha): Retinoic acid receptor alpha

Synonyms: RARA-SHP complex
Functions: nucleus; regulation of DNA-templated transcription; cellular response to hormone stimulus; cellular response to retinoic acid
Drugs: Using luciferase reporter gene experiments in HepG2 cells, it was shown that alitretinoin (9-cis-retinoic acid) increases the activity of the NR0B2-RARA complex (PMID: 8650544). However, NR0B2 acts as repressor of the RARA transactivation activity.
